EC 2.5.1.79: thermospermine synthase (BRENDA)
Reaction: S-adenosyl 3-(methylsulfanyl)propylamine + spermidine = S-methyl-5'-thioadenosine + thermospermine + H+
Class: Transferases > Transferring alkyl or aryl groups, other than methyl groups > Transferring alkyl or aryl groups, other than methyl groups (only sub-subclass identified to date)
Synonyms: 11439099, ACAULIS5, ACL5, AtACL5, GhACL5, MTR_5g006140, POPACAULIS5, SAC51, T-Spm synthase, TSPMS, TSPS, XM_003610659
BRENDA pathways: polyamine pathway
KEGG pathways: Arginine and proline metabolism; Cysteine and methionine metabolism; Glutathione metabolism
MetaCyc pathways: spermine biosynthesis; superpathway of polyamine biosynthesis II

Protein in Arabidopsis thaliana: ACL5 (Q9S7X6) (isoform Acl5) [Knott 2007, Kakehi 2008, Yoshimoto 2012]; studied in [Takahashi 2010, Muniz 2008, Naka 2010]; ACL5 (Q9S7X6) (gene AtACL5) [Mo 2015]
Natural substrates and products in Arabidopsis thaliana: isoform Acl5 is required for stem elongation [Kakehi 2008]; S-adenosyl-L-methioninamine + spermidine -> 5'-methylthioadenosine + thermospermine (SAC51 is one of the key transcription factors controlling stem elongation. Plants acquire the ability to synthesize thermospermine at an early stage of evolution by horizontal gene transfer from a prokaryote) [Takahashi 2010]; ACL5 is required for correct xylem specification through regulation of the lifetime of the xylem elements [Muniz 2008]; S-adenosyl 3-(methylthio)propylamine + spermidine -> S-methyl-5'-thioadenosine + thermospermine + H+ [Mo 2015]
Substrates and products in Arabidopsis thaliana: S-adenosyl-L-methioninamine + spermidine -> 5'-methylthioadenosine + thermospermine [Knott 2007]
Function in Arabidopsis thaliana: physiological function (thermospermine-deficient mutant acl5 shows severe dwarfism and excessive xylem differentiation. Some auxin analogs remarkably enhance xylem vessel differentiation in the acl5 mutant but not in the wild type. The xylem-inducing effect of auxin analogs is clearly suppressed by thermospermine. Auxin analogs promote protoxylem differentiation in roots and cotyledons in the acl5 mutant. The opposite action between thermospermine and auxin in xylem differentiation may be common in different organs and thermospermine might be required for the suppression of protoxylem differentiation) [Yoshimoto 2012]; malfunction (plants containing the mutation of AtACL5 have defective elongation of their stem internodes because cell expansion is reduced) [Mo 2015]
Expression in Arabidopsis thaliana: jasmonic acid methyl ester and ethephon affect the enzyme expression [Mo 2015]
Source tissue in Arabidopsis thaliana: seedling [Kakehi 2008, Mo 2015]; xylem (in the hypocotyl as well as in the inflorescence stem, ACL5 is expressed not just broadly with respect to vasculature, but specifically in the xylem vessel elements at a strictly defined developmental stage, suggesting direct involvement of ACL5 in xylem vessel differentiation. The acl5 mutant displays severe overall inhibition of the secondary growth of the vascular tissues, dramatic alteration in the morphology of the vessel elements and complete lack of xylem fibers) [Muniz 2008]; flower (stems and flowers contain two- to threefold more thermospermine compared to whole seedlings and mature leaves) [Naka 2010]; leaf (stems and flowers contain two- to threefold more thermospermine compared to whole seedlings and mature leaves) [Naka 2010]; seedling (stems and flowers contain two- to threefold more thermospermine compared to whole seedlings and mature leaves) [Naka 2010]; stem (stems and flowers contain two- to threefold more thermospermine compared to whole seedlings and mature leaves) [Naka 2010]; root [Mo 2015]; stem [Mo 2015]
Variants in Arabidopsis thaliana: contrary to wild-type, seedlings of acl5-1 loss-of-function mutant do not contain thermospermine. Daily application of thermospermine onto the shoot apex partially rescues the dwarf phenotype of the mutant, while application of spermine has no effect. The acl5-1 transcript level in acl5-1 seedlings, which is much higher than the ACL5 transcript level in wild-type seedlings, is reduced by exogenous thermospermine [Kakehi 2008]; constitutive expression of the cotton ACL5 gene (GhACL5) in transgenic Arabidopsis thaliana ecotype Columbia-0, via Agrobacterium tumefaciens strain GV3101 transfection using the CaMV 35S promoter, significantly increases plant height and elevates the level of thermospermidine, quantitative real-time RT-PCR expression analysis of transgenic GhACL5 and endogenous AtACL5 transcripts, transcript levels of endogenous AtACL5 are reduced in plants that ectopically express gene GhACL5, seedling phenotypes, overview. Germination rate for seeds from GhACL5-overexpressing plants is lower when compared with control after 3 days [Mo 2015]
Cloning in Arabidopsis thaliana: expression in Escherichia coli [Knott 2007]; gene AtACL5, phylogenetic analysis, sequence comparisons [Mo 2015]
Application in Arabidopsis thaliana: analysis (simple method to separate spermine and thermospermine in extracts from plant tissues of less than 500 mg. Polyamines extracted from plant tissues are benzoylated, and the derivatives are completely resolved by high-performance liquid chromatography on a C18 reverse-phase column. With this method, the thermospermine contents in various tissues of Arabidopsis thaliana have been monitored. Stems and flowers contain two- to three-fold more thermospermine compared to whole seedlings and mature leaves) [Naka 2010]
Names used in Arabidopsis thaliana: ACL5 [Takahashi 2010, Muniz 2008, Yoshimoto 2012, Mo 2015]; SAC51 [Takahashi 2010]; TSPMS [Takahashi 2010]; ACAULIS5 [Yoshimoto 2012, Mo 2015]; AtACL5 [Mo 2015]; T-Spm synthase [Mo 2015]

Protein in Thalassiosira pseudonana: studied in [Knott 2007, Romer 2008]
Substrates and products in Thalassiosira pseudonana: S-adenosyl-L-methioninamine + spermidine -> 5'-methylthioadenosine + thermospermine (product: sole product, no synthesis of spermine) [Knott 2007]; S-adenosyl-L-methioninamine + spermidine -> 5'-methylthioadenosine + thermospermine (product: sole product) [Romer 2008]
KM in Thalassiosira pseudonana: 0.091 mM for S-adenosyl-L-methioninamine [Romer 2008]; 0.104 mM for spermidine [Romer 2008]
Specific activity in Thalassiosira pseudonana: 0.313 µmol/min/mg (pH 9.4, 55°C) [Romer 2008]
Variants in Thalassiosira pseudonana: E156D (besides main product thermospermine, mutant is able to synthesize some spermine) [Romer 2008]
Subunits in Thalassiosira pseudonana: tetramer (4 * 48000, calculated, x * 50000, SDS-PAGE) [Knott 2007]; tetramer (4 * 48000, SDS-PAGE) [Romer 2008]
Molecular weight in Thalassiosira pseudonana: 48000 Da (4 * 48000, calculated, x * 50000, SDS-PAGE) [Knott 2007]; 50000 Da (4 * 48000, calculated, x * 50000, SDS-PAGE) [Knott 2007]; 200000 Da (gel filtration) [Knott 2007]; 48000 Da (4 * 48000, SDS-PAGE) [Romer 2008]; 196000 Da (native PAGE) [Romer 2008]
pH optimum in Thalassiosira pseudonana: 9.4-9.6 [Romer 2008]
Temperature optimum in Thalassiosira pseudonana: 55 °C [Romer 2008]
Cloning in Thalassiosira pseudonana: expression in Escherichia coli [Knott 2007]; expression with His6-tag [Romer 2008]

Protein in Gossypium hirsutum: A0A0C4JZU4 (gene GhACL5) [Mo 2015]
Natural substrates and products in Gossypium hirsutum: S-adenosyl 3-(methylthio)propylamine + spermidine -> S-methyl-5'-thioadenosine + thermospermine + H+ [Mo 2015]
Substrates and products in Gossypium hirsutum: the enzyme GhACL5 contains potential S-adenosyl-L-methionine binding sites [Mo 2015]
Function in Gossypium hirsutum: malfunction (the increase in height in GhACL5-overexpressing plants cannot be attributed to early germination rates. GhACL5-silenced plants show a severe dwarf phenotype) [Mo 2015]; physiological function (the enzyme is involved in synthesis of thermospermidine, which has a toxic effect on pthogen Verticillium dahliae development in a dose-dependent manner) [Mo 2015]
Expression in Gossypium hirsutum: up-regulated (salicylic acid, jasmonic acid methyl ester, and ethephon induce the enzyme expression) [Mo 2015]
Source tissue in Gossypium hirsutum: root [Mo 2015]; stem [Mo 2015]
Variants in Gossypium hirsutum: generation of GhACL5-sielenced plants endogenous levels of putrescine, spermidine, and spermine are similar between GhACL5-silenced and control plants. GhACL5-silenced plants show a severe dwarf phenotype [Mo 2015]
Subunits in Gossypium hirsutum: x * 38420, sequence calculation [Mo 2015]
Molecular weight in Gossypium hirsutum: 38420 Da [Mo 2015]
Cloning in Gossypium hirsutum: gene GhACL5, DNA and amino acid sequence determination and analysis, phylogenetic analysis, sequence comparisons, constitutive expression of the cotton ACL5 gene (GhACL5) in Arabidopsis thaliana ecotype Columbia-0, via Agrobacterium tumefaciens strain GV3101 transfection using the CaMV 35S promoter, significantly increases plant height and elevates the level of thermospermidine, quantitative real-time RT-PCR expression analysis of transgenic GhACL5 and endogenous AtACL5 transcripts, transcript levels of endogenous AtACL5 are reduced in plants that ectopically express gene GhACL5, seedling phenotypes, overview [Mo 2015]
Names used in Gossypium hirsutum: ACAULIS5 [Mo 2015]; ACL5 [Mo 2015]; GhACL5 [Mo 2015]; T-Spm synthase [Mo 2015]

Protein in Populus tremula x Populus tremuloides: POPACAULIS5 (T1PPE6) (gene POPACAULIS5 or PttACL5) [Milhinhos 2013]
Function in Populus tremula x Populus tremuloides: physiological function (thermospermine levels are controlled by an auxin-dependent feedback loop mechanism in Populus xylem. Negative feedback regulation, increased POPACAULIS5 expression functions to reduce indole-3-acetic acid levels, which in turn prevents further expression of POPACAULIS5, a regulatory mechanism, mediated through auxin and PttHB8, for maintenance of thermospermine homeostasis in secondary xylem tissues of the stem) [Milhinhos 2013]
Expression in Populus tremula x Populus tremuloides: up-regulated (exogenous supply of auxin results in a strong increase in POPACAULIS5 transcript levels after 4 h in transgenic overexpressing lines but not in the wild-type. Class III HD-Zip PttHB8 over-expression stimulates POPACAULIS5 expression, mechanism, overview. Expression of PttHB8 is rapidly induced by exogenous auxin and it is therefore possible that the suppression of PttHB8 expression by POPACAULIS5 overexpression is mediated through Indole-3-acetic acid) [Milhinhos 2013]
Source tissue in Populus tremula x Populus tremuloides: leaf [Milhinhos 2013]; stem [Milhinhos 2013]; xylem (the enzyme is expressed specifically in early developing xylem vessel elements) [Milhinhos 2013]
Variants in Populus tremula x Populus tremuloides: enzme overexpression under the control of the 35S CaMV constitutive promoter in Populus tremula x Populus tremuloides plants leads to reduced overall growth and slight defects in xylem development. Ectopic expression of POPACAULIS5 results in the dramatic changes in shoot and root development, and the transgenic lines shows (severe) dwarf phenotypes, overview. Some dwarf transgenic plants are able to develop a rooting system and show partial restoration of the wild-type phenotype once transferred to a plant growth regulator-free medium. Thermospermine accumulation is suppressed in the 35S::POPACAULIS5 Populus woody stem, but not in leaves. Indole-3-acetic acid levels are strongly reduced in the leaves and in the secondary xylem tissues of the transgenic trees [Milhinhos 2013]
Cloning in Populus tremula x Populus tremuloides: gene POPACAULIS5 or PttACL5, sequence comparisons and phylogenetic analysis, quantitative real-time RT-PCR expression analysis, functional expression in Saccharomyces cerevisiae cells [Milhinhos 2013]
Names used in Populus tremula x Populus tremuloides: ACAULIS5 [Milhinhos 2013]; ACL5 [Milhinhos 2013]; POPACAULIS5 [Milhinhos 2013]

Protein in Medicago truncatula: MTR_5g006140 (G7K2D1) [Sekula 2018]
Subunits in Medicago truncatula: tetramer (crystallization data) [Sekula 2018]
Crystal structure in Medicago truncatula: crystal structures, one without ligands and five in complexes with either reaction substrate, reaction product, or cofactor analogs (5'-methylthioadenosine, S-adenosylthiopropylamine, and adenosine). TSPS is a symmetric homotetramer with an interdomain eight-stranded beta-barrel [Sekula 2018]
Names used in Medicago truncatula: 11439099 [Sekula 2018]; ACAULIS5 [Sekula 2018]; MTR_5g006140 (locus name) [Sekula 2018]; TSPS [Sekula 2018]; XM_003610659 [Sekula 2018]

Protein in Pinus sylvestris: G8C849 [Vuosku 2019]
Function in Pinus sylvestris: physiological function (involvement of ACL5 in morphologically necrotic cell death. Thermospermine synthase (ACL5) and diamine oxidase (DAO) expression is needed for zygotic embryogenesis and vascular development in scots pine) [Vuosku 2019]
Expression in Pinus sylvestris: ACL5 expression is associated with morphologically necrotic cell death [Vuosku 2019]
Source tissue in Pinus sylvestris: embryo (strong ACL5 expression is present in the procambial cells of the embryo and in the megagametophyte cells destined to die via morphologically necrotic cell death) [Vuosku 2019]; embryo (strong ACL5 expression is present in the procambial cells of the embryo) [Vuosku 2019]; megagametophyte (strong ACL5 expression is present in the megagametophyte cells destined to die via morphologically necrotic cell death) [Vuosku 2019]; seed (in developing seeds, the expression of both ACL5 and diamine oxidase increases as embryogenesis proceeds) [Vuosku 2019]
Names used in Pinus sylvestris: ACL5 [Vuosku 2019]

Protein in Gossypium hirsutum Jimian 20: A0A0C4JZU4 (gene GhACL5) [Mo 2015]
Natural substrates and products in Gossypium hirsutum Jimian 20: S-adenosyl 3-(methylthio)propylamine + spermidine -> S-methyl-5'-thioadenosine + thermospermine + H+ [Mo 2015]
Substrates and products in Gossypium hirsutum Jimian 20: the enzyme GhACL5 contains potential S-adenosyl-L-methionine binding sites [Mo 2015]

Protein in Arabidopsis thaliana Columbia-0: ACL5 (Q9S7X6) (gene AtACL5) [Mo 2015]
Natural substrates and products in Arabidopsis thaliana Columbia-0: S-adenosyl 3-(methylthio)propylamine + spermidine -> S-methyl-5'-thioadenosine + thermospermine + H+ [Mo 2015]

References:
[Knott 2007] Knott, J.M.; Roemer, P.; Sumper, M. Putative spermine synthases from Thalassiosira pseudonana and Arabidopsis thaliana synthesize thermospermine rather than spermine (2007), FEBS Lett., 581, 3081-3086.
[Romer 2008] Romer, P.; Faltermeier, A.; Mertins, V.; Gedrange, T.; Mai, R.; Proff, P. Investigations about N-aminopropyl transferases probably involved in biomineralization (2008), J. Physiol. Pharmacol., 59 Suppl 5, 27-37.
[Kakehi 2008] Kakehi, J.; Kuwashiro, Y.; Niitsu, M.; Takahashi, T. Thermospermine is required for stem elongation in Arabidopsis thaliana (2008), Plant Cell Physiol., 49, 1342-1349.
[Takahashi 2010] Takahashi, T.; Kakehi, J. Polyamines: ubiquitous polycations with unique roles in growth and stress responses (2010), Ann. Bot., 105, 1-6.
[Muniz 2008] Muniz, L.; Minguet, E.G.; Singh, S.K.; Pesquet, E.; Vera-Sirera, F.; Moreau-Courtois, C.L.; Carbonell, J.; Blazquez, M.A.; Tuominen, H. ACAULIS5 controls Arabidopsis xylem specification through the prevention of premature cell death (2008), Development, 135, 2573-2582.
[Yoshimoto 2012] Yoshimoto, K.; Noutoshi, Y.; Hayashi, K.; Shirasu, K.; Takahashi, T.; Motose, H. A chemical biology approach reveals an opposite action between thermospermine and auxin in xylem development in Arabidopsis thaliana (2012), Plant Cell Physiol., 53, 635-645.
[Naka 2010] Naka, Y.; Watanabe, K.; Sagor, G.H.; Niitsu, M.; Pillai, M.A.; Kusano, T.; Takahashi, Y. Quantitative analysis of plant polyamines including thermospermine during growth and salinity stress (2010), Plant Physiol. Biochem., 48, 527-533.
[Mo 2015] Mo, H.; Wang, X.; Zhang, Y.; Yang, J.; Ma, Z. Cotton ACAULIS5 is involved in stem elongation and the plant defense response to Verticillium dahliae through thermospermine alteration (2015), Plant Cell Rep., 34, 1975-1985.
[Milhinhos 2013] Milhinhos, A.; Prestele, J.; Bollhoener, B.; Matos, A.; Vera-Sirera, F.; Rambla, J.L.; Ljung, K.; Carbonell, J.; Blazquez, M.A.; Tuominen, H.; Miguel, C.M. Thermospermine levels are controlled by an auxin-dependent feedback loop mechanism in Populus xylem (2013), Plant J., 75, 685-698.
[Sekula 2018] Sekula, B.; Dauter, Z. Crystal structure of thermospermine synthase from Medicago truncatula and substrate discriminatory features of plant aminopropyltransferases (2018), Biochem. J., 475, 787-802 .
[Vuosku 2019] Vuosku, J.; Muilu-Maekelae, R.; Avia, K.; Suokas, M.; Kestilae, J.; Laeaerae, E.; Haeggman, H.; Savolainen, O.; Sarjala, T. Thermospermine synthase (ACL5) and diamine oxidase (DAO) expression is needed for zygotic embryogenesis and vascular development in Scots pine (2019), Front. Plant Sci., 10, 1600 .